MME (membrane metallo-endopeptidase)
Signalling relations curated in SPIKE. Organism: Homo sapiens.

- Upstream: AR activates (+) MME by transcription regulation [Shen 2000, PMID 11162897]
- Upstream: HNF4A regulates (effect not stated) MME by transcription regulation [Grigo 2008, PMID 18163890]
- Interacts with: NDRG1 (Y2H) [PMID 17145710]; ACTB (Y2H) [PMID 17145710]